EC 1.1.1.96, diiodophenylpyruvate reductase (SABIO-RK enzyme)
Other names: 3-(3,5-diiodo-4-hydroxyphenyl)lactate:NAD+ oxidoreductase; aromatic alpha-keto acid; KAR; 2-oxo acid reductase
Class: Oxidoreductases > Acting on the CH-OH group of donors > With NAD(+) or NADP(+) as acceptor

Reactions measured:
- NAD+ + Phenyllactate <-> NADH + H+ + Phenylpyruvate
- NAD+ + 3-(4-Hydroxyphenyl)lactate <-> NADH + H+ + 3-(4-Hydroxyphenyl)pyruvate
- NAD+ + 3-(3,5-Diiodo-4-hydroxyphenyl)lactate <-> NADH + H+ + 3,5-Diiodo-4-hydroxyphenylpyruvate